Rgs3: innate immunity interactions
Curated in InnateDB. Organism: Mus musculus.

Stat4 interacts with Rgs3 (transcriptional regulation; Rgs3 dna). chromatin immunoprecipitation array, CD4-positive helper T cell, PMID 19710469